Reaction: 6-Phospho-D-gluconate + 3-Acetylpyridine adenine dinucleotide phosphate <-> H+ + CO2 + D-Ribulose 5-phosphate + Reduced 3-acetylpyridine adenine dinucleotide phosphate (SABIO-RK)

Haemophilus influenzae: phosphogluconate dehydrogenase (decarboxylating) (EC 1.1.1.44).
  6-Phospho-D-gluconate + 3-Acetylpyridine adenine dinucleotide phosphate => H+ + CO2 + D-Ribulose 5-phosphate + Reduced 3-acetylpyridine adenine dinucleotide phosphate; rate law Sequential; pH 7, 23 °C; Vmax 0.0007667 mol s^-1 g^-1, Km(3-Acetylpyridine adenine dinucleotide phosphate) 5.9e-05 M, concentration(6-Phospho-D-gluconate) 0.001 M